Pathway figure: Network-assisted target identification for haploinsufficiency and homozygous profiling screens
Paper: Network-assisted target identification for haploinsufficiency and homozygous profiling screens. Sheng Wang, et al. PLoS Comput Biol. 2017 Jun;13(6):e1005553. PMC5482495, F2
Text mining of the figure suggests these Homo sapiens genes: HSP90AB1, HSP90B1, TRAP1, PROK2, TOP3A, CWC15, LEO1, COQ7

Caption: Red (Blue) nodes indicate genes with high (low) FD-scores. Red (Blue) lines indicate positive (negative) genetic interactions. Yellow node indicates drug target. GIT supplements a gene’s FD-score by the FD-scores of its long-range two-hop neighbors in the genetic interaction network. These long-range two-hop neighbors capture the drug target pathway buffer effect in HOP assays.
